MNXR205251: reaction in the MetaNetX namespace

Reaction: 6,7-dihydro-5-oxo-leukotriene B4 + NADP(+) = 5-Oxo-6-trans-leukotriene B4 + NADPH
Mass and charge balanced.
Compounds:
- 6,7-dihydro-5-oxo-leukotriene B4 (MNXM1107222; biggM:CE5179), C20H31O4, charge -1, SMILES CCCCCC=CC[C@@H](O)C=CC=CCCC(=O)CCCC(=O)[O-]
- NADP(+) (MNXM5; chebi:58349), C21H25N7O17P3, charge -3, SMILES NC(=O)C1=CC=C[N+]([C@@H]2O[C@H](COP(=O)([O-])OP(=O)([O-])OC[C@H]3O[C@@H](N4C=NC5=C4N=CN=C5N)[C@H](OP(=O)([O-])[O-])[C@@H]3O)[C@@H](O)[C@H]2O)=C1
- 5-Oxo-6-trans-leukotriene B4 (MNXM38280; chebi:192149), C20H30O4, charge 0, SMILES CCCCC/C=C\C[C@@H](O)/C=C/C=C/C=C/C(=O)CCCC(=O)O
- NADPH (MNXM738702; chebi:57783), C21H26N7O17P3, charge -4, SMILES NC(=O)C1=CN([C@@H]2O[C@H](COP(=O)([O-])OP(=O)([O-])OC[C@H]3O[C@@H](N4C=NC5=C4N=CN=C5N)[C@H](OP(=O)([O-])[O-])[C@@H]3O)[C@@H](O)[C@H]2O)C=CC1

The same reaction in each source database:
- VMH HMR_1149: h + Nicotinamide adenine dinucleotide phosphate - reduced + 5-oxo-6-trans-leukotriene B4 => Nicotinamide adenine dinucleotide phosphate + 6,7-dihydro-5-oxo-leukotriene B4
- VMH HMR_1150: h + Nicotinamide adenine dinucleotide phosphate - reduced + 5-oxo-6-trans-leukotriene B4 => Nicotinamide adenine dinucleotide phosphate + 6,7-dihydro-5-oxo-leukotriene B4
- VMH HMR_1151: h + Nicotinamide adenine dinucleotide phosphate - reduced + 5-oxo-6-trans-leukotriene B4 => Nicotinamide adenine dinucleotide phosphate + 6,7-dihydro-5-oxo-leukotriene B4
